Pathway figure: Endoplasmic reticulum dysfunction modulates chronic liver disease
Paper: Progress of mitochondrial and endoplasmic reticulum-associated signaling and its regulation of chronic liver disease by Chinese medicine. Yang Zheng, et al. World J Hepatol. 2024 Apr 27;16(4). PMC11056900, F2
Possible Homo sapiens genes, matched automatically to the figure's text: XBP1, ATF6, EIF2A, IL1B, ATF4

Caption: Endoplasmic reticulum dysfunction modulates chronic liver disease. Upon occurrence of endoplasmic reticulum stress (ERS), BiP dissociates from the three ER transmembrane proteins and binds to unfolded proteins with high affinity, and the dissociated transmembrane proteins shift to an active state and activate downstream signaling. Upon dissociation from BiP upon ERS, PERK endoplasmic reticulum stress increases the expression of bispecific phosphatase 5 in hepatocytes through the PERK/eIF2α/CHOP pathway as a means of raising the intracellular activated caspase-3 levels, which ultimately induces hepatocyte death. ATF6 is cleaved upon dissociation from BiP during ERS onset, and cleaved ATF6α activates the transcription of XBP1u.IRE1α is activated and translocates to the cell membrane via the PI3K/AKT pathway, leading to extracellular Ca2+ inward flow, which disrupts the intracellular calcium homeostasis and triggers ERS, so that IRE1α, XBP1, PERK and CHOP upregulation, which ultimately leads to hepatic stellate cell activation and proliferation and promotes liver fibrosis. ER: Endoplasmic reticulum; VEGF: Vascular endothelial growth factor
